TRIOBP: pathway-derived functional interactions
Reactome functional interaction network. Organism: Homo sapiens.

- TRIOBP is acted on by [activation] OTOG, OTOGL, STRC.
- TRIOBP is functionally linked, without direction, to [same complex] CAPZA1, CAPZA2, CAPZB, CASK, CDH23, CIB2, CLIC5, EPB41L1, EPB41L3, EPS8, EPS8L2, ESPN, ESPNL, EZR, FSCN2, GRXCR1, GRXCR2, GSN, LHFPL5, MPP1, MSN, MYH9, MYO15A, MYO1C, MYO3A, MYO3B, MYO7A, PCDH15, PJVK, PLS1, RDX, RIPOR2, SPTAN1, SPTBN1, TMC1, TMC2, TMIE, TPRN, TWF1, TWF2, USH1C, USH1G, WHRN, XIRP2.